Organism: Homo sapiens
Source: UniProt tissue, tissue

Members (14):
1. AHSA1, CXCR4, DSCR8, LARP6, LMAN2L, MTOR, NAAA, NLRP7, NOL7, NPFFR2, PIEZO1, RNF114, SETBP1, SLC37A1

Category: Numerous tissues